Category: Xerocytosis
Organism: Homo sapiens
Source: DisGeNet, disease

Members (3):
- KCNN4, PIEZO1, SLC4A1